Automatic matches of the figure's words to Homo sapiens gene names (unchecked): DKK1, CTNNB1, MITF, LRP6, LRP5

Caption: Signaling pathways for melanin inhibition by NSC-CM. The expression of Dickkopf-1 (DKK1) gene may directly or indirectly be induced by NSC-CM in melanocytes (A), which decreased the melanin synthesis via the inhibition of Wnt/β-catenin signaling pathway and subsequent downregulation of the expression of MITF and melanogenic enzymes (B). The thunder symbol indicates DKK1 gene may directly or indirectly be induced by NSC-CM. TCF/LEF, T-cell factor/lymphoid enhancer factor; MITF, Microphthalmia-associated transcription factor; DVL, Dishevelled; GSK3β, Glycogen synthase kinase 3β; LRP5/6, Lipoprotein receptor-relased protein 5/6; Ub, Ubiquitination.
Paper: Neural Stem Cells and Its Derivatives as a New Material for Melanin Inhibition. Insik Hwang, et al. Int J Mol Sci. 2018 Jan;19(1):36. PMC5795986, F3
Pathway figure: Signaling pathways for melanin inhibition by NSC-CM
